Reaction: 2 Fe(II)-[cytochrome c] + H2O2 = 2 Fe(III)-[cytochrome c] + 2 H2O
Not balanced or not checked.
Compounds:
- Fe(II)-[cytochrome c] (MNXM1090057; rheaG:10350)
- H2O2 (MNXM732620; chebi:16240), H2O2, charge 0, SMILES [H]OO[H]
- Fe(III)-[cytochrome c] (MNXM1090881; rheaG:14399)
- H2O (WATER; mnx:WATER), H2O, charge 0, SMILES [H]O[H]

The same reaction in each source database:
- Rhea: 2 Fe(II)-[cytochrome c] + H2O2 + 2 H(+) = 2 Fe(III)-[cytochrome c] + 2 H2O

Names: cytochrome-c peroxidase
EC numbers: 1.11.1.5 (cytochrome-c peroxidase)
Source identifiers: Rhea 16581
MetaNetX MNXR165814
